Relations of Homo sapiens GALNT5 in Recon X, through Pathway Commons
Pathway Commons derived these pairs by rule from the database's reactions. Any PMIDs belong to those reactions, and may not test the pair.

GALNT5 catalyses a step that follows the step catalysed by SLC35A2 [PMID 8889805, 9010752, 9399569, 9562625, 9765313, 10767557 and 5 more].
GALNT5 catalyses a step that precedes the step catalysed by C1GALT1 [PMID 9765313, 10767557, 11677243, 12417297, 12507512, 12634319 and 1 more]; ENTPD4 [PMID 9556635, 9765313, 10393803, 10767557, 10858452, 12417297 and 3 more]; GCNT1 [PMID 9765313, 9915862, 10767557, 12417297, 12507512, 12634319 and 1 more]; ST6GALNAC1 [PMID 9765313, 10767557, 12417297, 12507512, 12634319, 15147861].
GALNT5 controls consumption of UDP-N-acetyl-D-galactosamine(2-) [PMID 9295285, 9394011, 9765313, 10767557, 12417297, 12507512 and 3 more].
GALNT5 controls production of Tn antigen [PMID 9765313, 10767557, 12417297, 12507512, 12634319, 15147861]; UDP(3-) [PMID 9295285, 9394011, 9765313, 10767557, 12417297, 12507512 and 3 more].